Biosynthesis of squalestatin S1 in Aspergillus sp. Z5

Organism: Aspergillus sp. Z5 (NCBI taxon 1662659)
Biosynthetic class: terpene, Hemiterpene
Locus: LDZW01000177.1, positions 32906-54120. Evidence linking the locus to the compound: Knock-out studies; Enzymatic assays; Heterologous expression
Annotation: completeness complete, quality questionable.

Compounds
squalestatin S1: bioactivity: antifungal, inhibitor; database ids chemspider:4942838

Genes, in cluster order
gene1 (175 aa, - strand)
gene2 (382 aa, - strand). predicted role: biosynthetic; domains phytoene_synt
gene3 (480 aa, + strand)
gene4 (258 aa, + strand)
gene5 (3 aa, - strand)

References: doi:10.1039/c6cc02130a